Mast cell-derived exosomes and claudin regulation in ulcerative colitis: emerging insights and therapeutic potential
Mast cell-derived exosomes and claudin regulation in ulcerative colitis: emerging insights and therapeutic potential. Shao-han Li, et al. Nanoscale Adv. 2025 Sep 10;7(21). PMC12516517, F1

(A) Mast cell synthesizing intraluminal vesicles in the exocytosis endosomal pathway. To stabilize the translocated miRNA, the extracellular Argonaute 2 protein binds to the miRNA 5′ end, A/U region. It carries miRNA to form the miRNA-induced silencing complex. This complex combines GW182 and untranslated mRNAs to form a processing body that inhibits miRNA expression. Following this, degraded Argonaute 2 protein, mRNA, and GW182 mature into intraluminal vesicles. (B) Mast cell nanotubes delivering intraluminal vesicles to intestinal epithelial cells, as well as secreting exosomes involved in the regulation of macrophage and T cell subsets
